NOD-like receptor signaling pathway
Signed signalling graph, receptors to effectors. Organism: Homo sapiens.

NLRP1 PYCARD activates (+) CASP1; CASP5
CASP5 activates (+) Apoptosis
CASP1 activates (+) Apoptosis
SUGT1 HSP90AA1 (any of SUGT1, HSP90AA1, HSP90AB1, HSP90B1) activates (+) NLRP3 PYCARD; NLRP3 CARD8 CASP1
NLRP3 CARD8 CASP1 activates (+) Apoptosis
CARD18 inhibits (-) NLRC4 PYCARD; CASP1 PYCARD
CASP1 PYCARD activates (+) Apoptosis
NLRC4 PYCARD activates (+) Apoptosis
PYDC1 inhibits (-) NLRP3 PYCARD; PYCARD CASP1
MEFV PSTPIP1 inhibits (-) NLRP3 PYCARD; PYCARD CASP1
PYCARD CASP1 activates (+) Apoptosis
NLRP3 PYCARD activates (+) Apoptosis
MAP3K7 activates (+) IKBKG CHUK IKBKB; IKBKB
IKBKB activates (+) NFKBIA
NFKBIA (any of NFKBIA, NFKBIB) activates (+) NFKB1
NFKB1 (any of NFKB1, RELA) activates (+) Apoptosis / Host-virus interaction
BIRC2 (any of BIRC2, BIRC3) activates (+) RIPK2 CARD9
ERBB2IP inhibits (-) NOD2
NOD2 activates (+) RIPK2 CARD9
SUGT1 activates (+) NOD1 TRIP6
NOD1 TRIP6 activates (+) RIPK2 CARD9
CARD6 activates (+) RIPK2 CARD9
TNFAIP3 inhibits (-) RIPK2 CARD9
RIPK2 CARD9 activates (+) TAB1 TAB2 MAP3K7; CASP8; MAPK8; MAPK14; TRAF6
TRAF6 activates (+) IKBKG CHUK IKBKB
IKBKG CHUK IKBKB activates (+) Host-virus interaction
CASP8 activates (+) Apoptosis
TAB1 TAB2 MAP3K7 (any of TAB1, TAB2, TAB3, MAP3K7) activates (+) MAPK8; MAPK1; MAPK14
MAPK14 (any of MAPK14, MAPK11, MAPK13, MAPK12) activates (+) Apoptosis / Stress response
MAPK1 (any of MAPK1, MAPK3) activates (+) Apoptosis
MAPK8 (any of MAPK8, MAPK9, MAPK10) activates (+) Biological rhythms

Genes (47): BIRC2, BIRC3, CARD18, CARD6, CARD8, CARD9, CASP1, CASP5, CASP8, CHUK, ERBIN, HSP90AA1, HSP90AB1, HSP90B1, IKBKB, IKBKG, MAP3K7, MAPK1, MAPK10, MAPK11, MAPK12, MAPK13, MAPK14, MAPK3, MAPK8, MAPK9, MEFV, NFKB1, NFKBIA, NFKBIB, NLRC4, NLRP1, NLRP3, NOD1, NOD2, PSTPIP1, PYCARD, PYDC1, RELA, RIPK2, SUGT1, TAB1, TAB2, TAB3, TNFAIP3, TRAF6, TRIP6